Reaction: coagulin (MNXM16771) + Peptides (MNXM588971) = coagulogen (MNXM16772) + H2O (WATER)
Not balanced or not checked.
Compounds:
- coagulin (MNXM16771; metacycM:Coagulin)
- Peptides (MNXM588971; seedM:cpd27839), *, charge 0, SMILES [*]
- coagulogen (MNXM16772; metacycM:coagulogen)
- H2O (WATER; mnx:WATER), H2O, charge 0, SMILES [H]O[H]

The same reaction in each source database:
- ModelSEED: H2O + coagulogen = Coagulin + Peptides

Names: clotting enzyme; 3.4.21.86-RXN.c; limulus clotting enzyme
EC numbers: 3.4.21.86 (limulus clotting enzyme)
Source identifiers: ModelSEED rxn18112
MetaNetX MNXR174459
